EC 6.2.1.55: E1 SAMP-activating enzyme

Other names: SAMP-activating enzyme E1
Class: Ligases (EC 6.-.-.-) > Forming carbon-sulfur bonds (EC 6.2.-.-) > Acid--thiol ligases (EC 6.2.1.-)
Reaction catalysed:
- ATP + [SAMP]-Gly-Gly + [E1 SAMP-activating enzyme]-L-cysteine = S-[[SAMP]-Gly-Gly]-[[E1 SAMP-activating enzyme]-L-cysteine] + AMP + diphosphate
Comments:
- The enzyme catalyzes the activation of SAMPs (Small Archaeal Modifier Proteins), which are ubiquitin-like proteins found only in the Archaea.
- SAMPs are involved in protein degradation, and also act as sulfur carriers involved in thiolation of tRNA and other metabolites such as molybdopterin.
- The enzyme catalyzes the ATP-dependent formation of a SAMP adenylate intermediate in which the C-terminal glycine of SAMP is bound to AMP via an acyl-phosphate linkage.
- This intermediate can accept a sulfur atom to form a thiocarboxylate moiety in a mechanism that is not yet understood.
- Alternatively, the E1 enzyme can transfer SAMP from its activated form to an internal cysteine residue, releasing AMP.
- In this case SAMP is subsequently transferred to a lysine residue in a target protein in a process termed SAMPylation.
- Auto-SAMPylation (attachment of SAMP to lysine residues within the E1 enzyme) has been observed. cf. EC 2.7.7.100.
